# Matrix (assorted)
Organism: Homo sapiens
Source: Raredon 2019

Ligand -> receptor pairs (+ joins subunits):
CTGF -> LRP6
CYR61 -> ITGA5
NID1 -> PTPRF
NPNT -> ITGA8
NPNT -> ITGB1
SPP1 -> CD44
SPP1 -> ITGAV
CTGF -> ITGB2
CYR61 -> ITGB2
CYR61 -> ITGB3
HAS2 -> CD44

Ligand-side genes: CTGF; CYR61; HAS2 (Hyaluronan synthase 2); NID1 (Nidogen-1); NPNT (Nephronectin); SPP1 (Osteopontin)
Receptor genes: CD44 (CD44 antigen); ITGA5 (Integrin alpha-5); ITGA8 (Integrin alpha-8); ITGAV (Integrin alpha-V); ITGB1 (Integrin beta-1); ITGB2 (Integrin beta-2); ITGB3 (Integrin beta-3); LRP6 (Low-density lipoprotein receptor-related protein 6); PTPRF (Receptor-type tyrosine-protein phosphatase F)